AMP biosynthesis via salvage pathway in Burkholderia pseudomallei (strain 1710b)

Class: Purine metabolism

Sub-pathway: AMP from ADP
Step 1 of 1: Adenylate kinase, gene adk (BURPS1710b_1080), UniProt Q3JVB1, EC 2.7.4.3
  AMP + ATP = 2 ADP [RHEA:12973]
  Location: Cytoplasm
  Function: Catalyzes the reversible transfer of the terminal phosphate group between ATP and AMP. Plays an important role in cellular energy homeostasis and in adenine nucleotide metabolism.
  Evidence for the pathway: by sequence model

Sub-pathway: AMP from adenine
Step 1 of 1: Adenine phosphoribosyltransferase, gene apt (BURPS1710b_0772), UniProt Q3JW68, EC 2.4.2.7
  AMP + diphosphate = 5-phospho-alpha-D-ribose 1-diphosphate + adenine [RHEA:16609]
  Location: Cytoplasm
  Function: Catalyzes a salvage reaction resulting in the formation of AMP, that is energically less costly than de novo synthesis.
  Evidence for the pathway: by sequence model
